Organism: Mus musculus

Ligands in cell-cell communication lists:
1. Q3U4C5: listed by OmniPath ligrecextra

Receptor: Entpd1
Protein name: Ectonucleoside triphosphate diphosphohydrolase 1